Pentagastrin
Mus musculus, Comparative Toxicogenomics Database, MeSH D010418

Effects on cell and tissue processes:
- Pentagastrin results in increased apoptotic process (PMID 11478694)
